OptFlux repository model iCyh755: Fatty acid biosynthesis
Organism: an organism that the file does not name
38 reactions and 23 genes.
The model file names no subsystems; reactions are grouped by the subsystem or pathway that their identifiers have in BiGG, VMH, KEGG or MetaCyc, so a group may be only a fragment of its pathway.

1. Acetyl-CoA:carbon-dioxide ligase (ADP-forming) (rxn00533), EC 6.4.1.2
   ATP + Acetyl-CoA + H2CO3 → H+ + ADP + Phosphate + Malonyl-CoA  (cytosol)
   Genes: Cyan8802_0937 and Cyan8802_0565 and Cyan8802_1455 and Cyan8802_0197

2. malonyl-ACP:[acyl-carrier-protein] transferase (rxn05465), EC 2.3.1.39
   Malonyl-CoA + ACP → CoA + Malonyl-acyl-carrierprotein-  (cytosol)
   Genes: Cyan8802_1832

3. Octanoyl-[acyl-carrier protein]:malonyl-[acyl-carrier-protein] (rxn05343), EC 2.3.1.41
   H+ + Octanoyl-ACP + Malonyl-acyl-carrierprotein- → CO2 + 3-oxodecanoyl-acp + ACP  (cytosol)
   Genes: Cyan8802_2873 or Cyan8802_2873

4. (3R)-3-Hydroxydecanoyl-[acyl-carrier-protein]:NADP+ oxidoreductase (rxn05338), EC 1.1.1.100
   H+ + NADPH + 3-oxodecanoyl-acp → NADP + (R)-3-Hydroxydecanoyl-[acyl-carrier protein]  (cytosol)
   Genes: Cyan8802_4325

5. (3R)-3-Hydroxybutanoyl-[acyl-carrier-protein] hydro-lyase (rxn05333), EC 4.2.1.58
   (R)-3-Hydroxydecanoyl-[acyl-carrier protein] → H2O + (2E)-Decenoyl-[acp]  (cytosol)
   Genes: Cyan8802_1975

6. Decanoyl-[acyl-carrier protein]:malonyl-CoA (rxn05327), EC 1.3.1.10
   NADH + H+ + (2E)-Decenoyl-[acp] → NAD + Decanoyl-ACP  (cytosol)
   Genes: Cyan8802_2081

7. Decanoyl-[acyl-carrier protein]:malonyl-[acyl-carrier-protein] (rxn05348), EC 2.3.1.41
   H+ + Decanoyl-ACP + Malonyl-acyl-carrierprotein- → CO2 + 3-oxododecanoyl-acp + ACP  (cytosol)
   Genes: Cyan8802_2873 or Cyan8802_2873

8. (3R)-3-Hydroxydodecanoyl-[acyl-carrier-protein]:NADP+ oxidoreductase (rxn05340), EC 1.1.1.100
   H+ + NADPH + 3-oxododecanoyl-acp → NADP + D-3-Hydroxydodecanoyl-[acp]  (cytosol)
   Genes: Cyan8802_4325

9. (3R)-3-Hydroxybutanoyl-[acyl-carrier-protein] hydro-lyase (rxn05331), EC 4.2.1.58
   D-3-Hydroxydodecanoyl-[acp] → H2O + (2E)-Dodecenoyl-[acp]  (cytosol)
   Genes: Cyan8802_1975

10. Dodecanoyl-[acyl-carrier protein]:malonyl-CoA (rxn05324), EC 1.3.1.10
   NADH + H+ + (2E)-Dodecenoyl-[acp] → NAD + Dodecanoyl-ACP  (cytosol)
   Genes: Cyan8802_2081

11. dodecanoyl-[acyl-carrier-protein]:malonyl-[acyl-carrier-protein] (rxn05345), EC 2.3.1.41
   H+ + Dodecanoyl-ACP + Malonyl-acyl-carrierprotein- → CO2 + 3-oxotetradecanoyl-acp + ACP  (cytosol)
   Genes: Cyan8802_2873 or Cyan8802_2873

12. (3R)-3-Hydroxytetradecanoyl-[acyl-carrier-protein]:NADP+ (rxn05342), EC 1.1.1.100
   H+ + NADPH + 3-oxotetradecanoyl-acp → NADP + HMA  (cytosol)
   Genes: Cyan8802_4325

13. (3R)-3-Hydroxypalmitoyl-[acyl-carrier-protein] hydro-lyase (rxn05335), EC 4.2.1.61
   HMA → H2O + (2E)-Tetradecenoyl-[acp]  (cytosol)
   Genes: Cyan8802_1975

14. Tetradecanoyl-[acyl-carrier protein]:malonyl-CoA (rxn05323), EC 1.3.1.9
   NADH + H+ + (2E)-Tetradecenoyl-[acp] → NAD + Myristoyl-ACP  (cytosol)
   Genes: Cyan8802_2081

15. Tetradecanoyl-[acyl-carrier protein]:malonyl-[acyl-carrier-protein] (rxn05344), EC 2.3.1.41
   H+ + Myristoyl-ACP + Malonyl-acyl-carrierprotein- → CO2 + 3-oxohexadecanoyl-acp + ACP  (cytosol)
   Genes: Cyan8802_2873 or Cyan8802_2873

16. (3R)-3-Hydroxypalmitoyl-[acyl-carrier-protein]:NADP+ oxidoreductase (rxn05336), EC 1.1.1.100
   H+ + NADPH + 3-oxohexadecanoyl-acp → NADP + R-3-hydroxypalmitoyl-acyl-carrierprotein-  (cytosol)
   Genes: Cyan8802_4325

17. (3R)-3-Hydroxypalmitoyl-[acyl-carrier-protein] hydro-lyase (rxn05332), EC 4.2.1.58
   R-3-hydroxypalmitoyl-acyl-carrierprotein- → H2O + (2E)-Hexadecenoyl-[acp]  (cytosol)
   Genes: Cyan8802_1975

18. Hexadecanoyl-[acyl-carrier protein]:malonyl-CoA (rxn05328), EC 1.3.1.10
   NADH + H+ + (2E)-Hexadecenoyl-[acp] → NAD + hexadecanoyl-acp  (cytosol)
   Genes: Cyan8802_2081

19. 3oxoacyl-acp synthase (c18:0) (rxn07576), EC 2.3.1.41
   hexadecanoyl-acp + Malonyl-acyl-carrierprotein- → CO2 + ACP + 3-Oxostearoyl-[acp]  (cytosol)
   Genes: Cyan8802_2873

20. acetyl-CoA:[acyl-carrier-protein] S-acetyltransferase (rxn05349), EC 2.3.1.38
   Acetyl-CoA + ACP → CoA + Acetyl-ACP  (cytosol)
   Genes: Cyan8802_1833

21. Acyl-[acyl-carrier-protein]:malonyl-[acyl-carrier-protein] (rxn05347), EC 2.3.1.41
   H+ + Malonyl-acyl-carrierprotein- + Acetyl-ACP → CO2 + Acetoacetyl-ACP + ACP  (cytosol)
   Genes: Cyan8802_2873

22. (3R)-3-Hydroxybutanoyl-[acyl-carrier protein]:NADP+ oxidoreductase (rxn05339), EC 1.1.1.100
   H+ + NADPH + Acetoacetyl-ACP → NADP + (R)-3-Hydroxybutanoyl-[acyl-carrier protein]  (cytosol)
   Genes: Cyan8802_4325

23. (3R)-3-Hydroxybutanoyl-[acyl-carrier-protein] hydro-lyase (rxn05329), EC 4.2.1.58
   (R)-3-Hydroxybutanoyl-[acyl-carrier protein] → H2O + But-2-enoyl-[acyl-carrier protein]  (cytosol)
   Genes: Cyan8802_1975

24. Butyryl-[acyl-carrier protein]:malonyl-CoA (rxn05353), EC 1.3.1.10
   H+ + NADPH + But-2-enoyl-[acyl-carrier protein] → NADP + Butyryl-ACP  (cytosol)
   Genes: Cyan8802_2081

25. butyryl-[acyl-carrier protein]:malonyl-[acyl-carrier-protein] (rxn05346), EC 2.3.1.41
   H+ + Malonyl-acyl-carrierprotein- + Butyryl-ACP → CO2 + 3-Oxohexanoyl-[acp] + ACP  (cytosol)
   Genes: Cyan8802_2873 or Cyan8802_2873

26. (3R)-3-Hydroxyhexanoyl-[acyl-carrier-protein]:NADP+ oxidoreductase (rxn05337), EC 1.1.1.100
   H+ + NADPH + 3-Oxohexanoyl-[acp] → NADP + D-3-Hydroxyhexanoyl-[acp]  (cytosol)
   Genes: Cyan8802_4325

27. (3R)-3-Hydroxybutanoyl-[acyl-carrier-protein] hydro-lyase (rxn05330), EC 4.2.1.58
   D-3-Hydroxyhexanoyl-[acp] → H2O + (2E)-Hexenoyl-[acp]  (cytosol)
   Genes: Cyan8802_1975

28. Hexanoyl-[acyl-carrier protein]:malonyl-CoA (rxn05326), EC 1.3.1.10
   NADH + H+ + (2E)-Hexenoyl-[acp] → NAD + Hexanoyl-ACP  (cytosol)
   Genes: Cyan8802_2081

29. hexanoyl-[acyl-carrier protein]:malonyl-[acyl-carrier-protein] (rxn05350), EC 2.3.1.41
   H+ + Hexanoyl-ACP + Malonyl-acyl-carrierprotein- → CO2 + 3-oxooctanoyl-acp + ACP  (cytosol)
   Genes: Cyan8802_2873 or Cyan8802_2873

30. (3R)-3-Hydroxyoctanoyl-[acyl-carrier-protein]:NADP+ oxidoreductase (rxn05341), EC 1.1.1.100
   H+ + NADPH + 3-oxooctanoyl-acp → NADP + (R)-3-Hydroxyoctanoyl-[acyl-carrier protein]  (cytosol)
   Genes: Cyan8802_4325

31. (3R)-3-Hydroxybutanoyl-[acyl-carrier-protein] hydro-lyase (rxn05334), EC 4.2.1.58
   (R)-3-Hydroxyoctanoyl-[acyl-carrier protein] → H2O + (2E)-Octenoyl-[acp]  (cytosol)
   Genes: Cyan8802_1975

32. Octanoyl-[acyl-carrier protein]:malonyl-CoA (rxn05325), EC 1.3.1.10
   NADH + H+ + (2E)-Octenoyl-[acp] → NAD + Octanoyl-ACP  (cytosol)
   Genes: Cyan8802_2081

33. 3oxoacyl-acp reductase (c18:0) (rxn07577), EC 1.1.1.100
   H+ + NADPH + 3-Oxostearoyl-[acp] → NADP + 3-Hydroxystearoyl-[acp]  (cytosol)
   Genes: Cyan8802_4325

34. 3hydroxyacyl-acp dehydratase (c18:0) (rxn07578), EC 4.2.1.61
   3-Hydroxystearoyl-[acp] → H2O + (2E)-Octadecenoyl-[acp]  (cytosol)
   Genes: Cyan8802_1975

35. rxn07579, EC 1.3.1.10
   NADH + H+ + (2E)-Octadecenoyl-[acp] → NAD + Stearoyl-[acyl-carrier protein]  (cytosol)
   Genes: Cyan8802_2081

36. Tetradecanoyl-[acyl-carrier protein]:malonyl-CoA (rxn05351), EC 1.3.1.10
   H+ + NADPH + (2E)-Tetradecenoyl-[acp] → NADP + Myristoyl-ACP  (cytosol)
   Genes: Cyan8802_2081

37. beta-ketoacyl-ACP synthase (2) (rxn08766), EC 2.3.1.41
   H+ + Acetyl-CoA + Malonyl-acyl-carrierprotein- → CO2 + CoA + Acetoacetyl-ACP  (cytosol)
   Genes: Cyan8802_1833

38. Palmitate:CoA ligase (AMP-forming) (rxn00947), EC 6.2.1.3
   H+ + ATP + CoA + Palmitate → PPi + AMP + Palmitoyl-CoA  (cytosol)
   Genes: Cyan8802_0339 or Cyan8802_1861 or Cyan8802_1865 or Cyan8802_2184 or Cyan8802_3090 or Cyan8802_3092 or Cyan8802_3094 or Cyan8802_3097 or Cyan8802_3737 or Cyan8802_3739 or Cyan8802_3740 or Cyan8802_3741 or Cyan8802_4074

Genes: Cyan8802_0937, Cyan8802_0565, Cyan8802_1455, Cyan8802_0197, Cyan8802_2081, Cyan8802_1975, Cyan8802_4325, Cyan8802_2873, Cyan8802_1833, Cyan8802_1832, Cyan8802_0339, Cyan8802_1861, Cyan8802_1865, Cyan8802_2184, Cyan8802_3090, Cyan8802_3092, Cyan8802_3094, Cyan8802_3097, Cyan8802_3737, Cyan8802_3739, Cyan8802_3740, Cyan8802_3741, Cyan8802_4074